An enzyme

This enzyme is Transferred to 2.4.2.24.
EC 2.4.1.72
Class: Transferases > Glycosyltransferases > Hexosyltransferases

## Comment
- Transferred entry: 1,4-beta-xylan synthase. Now EC 2.4.2.24, 1,4-beta-D-xylan synthase

## History
- EC 2.4.1.72 created 1972, deleted 1976
